MNXR204410: reaction in the MetaNetX namespace

Reaction: 12,13-Dihydroxyoleic acid (MNXM1370725) [side 1] + H(+) (MNXM1) [side 2] + ADP (MNXM40333) [side 2] + phosphate (MNXM9) [side 2] = 12,13-Dihydroxyoleic acid (MNXM1370725) [side 2] + ATP (MNXM3) [side 2] + H2O (WATER) [side 2]
Mass and charge balanced. Transport between compartments.
Compounds:
- 12,13-Dihydroxyoleic acid (MNXM1370725; lipidmapsM:LMFA02000302), C18H34O4, charge 0, SMILES CCCCC[C@H](O)[C@@H](O)C/C=C\CCCCCCCC(=O)O
- H(+) (MNXM1; mnx:PROTON), H, charge 1, SMILES [H+]
- ADP (MNXM40333; chebi:456216), C10H12N5O10P2, charge -3, SMILES NC1=NC=NC2=C1N=CN2[C@@H]1O[C@H](COP(=O)([O-])OP(=O)([O-])[O-])[C@@H](O)[C@H]1O
- phosphate (MNXM9; chebi:43474), HO4P, charge -2, SMILES [H]OP(=O)([O-])[O-]
- ATP (MNXM3; chebi:30616), C10H12N5O13P3, charge -4, SMILES NC1=NC=NC2=C1N=CN2[C@@H]1O[C@H](COP(=O)([O-])OP(=O)([O-])OP(=O)([O-])[O-])[C@@H](O)[C@H]1O
- H2O (WATER; mnx:WATER), H2O, charge 0, SMILES [H]O[H]

The same reaction in each source database:
- VMH CE2049te: Water [cytosol] + ATP [cytosol] + 12,13-hydroxyoctadec-9(Z)-enoate [cytosol] => h [cytosol] + ADP [cytosol] + hydrogenphosphate [cytosol] + 12,13-hydroxyoctadec-9(Z)-enoate [extracellular]
